3-methyleneoxindole reductase
EC 1.3.1.17
Class: Oxidoreductases > Acting on the CH-CH group of donors > With NAD+ or NADP+ as acceptor
Systematic name: 3-methyl-1,3-dihydroindol-2-one:NADP+ oxidoreductase
Also called: 3-methyloxindole:NADP+ oxidoreductase

[Reaction]
  3-methyl-1,3-dihydroindol-2-one + NADP+ = 3-methylene-1,3-dihydro-2H-indol-2-one + NADPH + H+

[Reactions in KEGG]
  3-Methyloxindole + NADP+ <=> 3-Methyleneoxindole + NADPH + H+ (R03930)

[Substrates]
  3-methyl-1,3-dihydroindol-2-one; NADP+

[Products]
  3-methylene-1,3-dihydro-2H-indol-2-one; NADPH; H+

[History]
  EC 1.3.1.17 created 1972

[References]
  Moyed HS and Williamson V. Multiple 3-methyleneoxindole reductases of peas, differential inhibition by synthetic auxins. J Biol Chem 242:1075-7 (1967) PMID:6021071
